multiple organisms: enzymatic reactions outside pathways, EC 3.1 (part 2 of 3)

Source: MetaCyc

Reactions (part 2 of 3):
- iron(III)-enterobactin complex + 3 H2O + H+ => iron(III)-[N-(2,3-dihydroxybenzoyl)-L-serine] complex + 2 N-(2,3-dihydroxybenzoyl)-L-serine (EC 3.1.1.108; RXN-20025)
   enzyme: ferric enterobactin esterase [Pseudomonas aeruginosa], encoded by pfeE (PA2689); located in periplasm (sensu Gram-negative Bacteria)
   enzyme: ferric enterobactin esterase [Escherichia coli], encoded by fes (b0585); located in cytosol
- adenosine 2',3'-cyclic monophosphate + H2O => adenosine 3'-monophosphate + H+ (EC 3.1.4.16; RXN-14113)
   enzyme: adenosine 2'3'-cyclic phosphodiesterase [Escherichia coli], encoded by cpdB (b4213); located in periplasm (sensu Gram-negative Bacteria)
- a [heparan-sulfate]-2-O-sulfo-β-D-glucuronate + H2O => a [heparan-sulfate]-β-D-glucuronate + sulfate + H+ (EC 3.1.6.18; RXN-11571)
   enzyme: glucuronate 2-sulfatase, gene not recorded (protein glucuronate 2-sulfatase large subunit + glucuronate 2-sulfatase small subunit)
- sn-glycero-3-phospho-1-inositol + H2O => H+ + myo-inositol + sn-glycerol 3-phosphate (EC 3.1.4.44; 3.1.4.44-RXN)
   enzyme: sn-glycero-3-phospho-1-inositol phosphodiesterase [Homo sapiens], encoded by GDE1 (Q9NZC3); located in cytoplasm, plasma membrane (sensu Animalia)
- mutated tRNA + H2O => a nucleoside 5'-monophosphate (EC 3.1.13.1; RXN0-6525)
   enzyme: RNase BN ribonuclease [Escherichia coli], encoded by rbn (b2268); located in cytosol
- enterobactin + H2O => N-(2,3-dihydroxybenzoyl)-L-serine trimer + H+ (EC 3.1.1.107; RXN-14477)
   enzyme: enterobactin esterase [Escherichia coli CFT073], encoded by iroE (c1251); located in periplasm (sensu Gram-negative Bacteria), inner membrane (sensu Gram-negative Bacteria)
- an N-acylphosphatidylethanolamine + H2O => an N-acyl-2-acyl-1-lysophosphatidylethanolamine + a fatty acid + H+ (EC 3.1.1.32; RXN-20559)
   enzyme: N-acyl-phosphatidylethanolamine sn-1 acylhydrolase [Homo sapiens], encoded by ABHD4 (Q8TB40)
- enterobactin + 3 H2O => 3 H+ + 3 N-(2,3-dihydroxybenzoyl)-L-serine (EC 3.1.1.-; RXN0-1661)
   enzyme: enterochelin esterase [Escherichia coli], encoded by fes (b0585); located in cytosol
- a 3-sn-phosphatidyl-L-serine + H2O => a 2-acyl-1-lyso-phosphatidylserine + a fatty acid + H+ (EC 3.1.1.111; RXN-20542)
   enzyme: phosphatidylserine sn-1 acylhydrolase [Homo sapiens], encoded by PLA1A (Q53H76); located in extracellular space
- VAI-1-2 + H2O => H+ + N-(octanoyl)-L-homoserine (EC 3.1.1.81; RXN-10052)
   enzyme: N-(octanoyl)homoserine lactone lactonohydrolase [Bacillus sp. 240B1], encoded by aiiA (Q9L8R8)
- geranylgeranyl diphosphate + H2O => (13E)-labda-7,13-dien-15-ol + diphosphate (EC 3.1.7.10; RXN-12892)
   enzyme: (13E)-labda-7,13-dien-15-ol synthase [Selaginella moellendorffii], encoded by CPSKSL1 (D8SAZ5)
- PAI-1 + H2O => H+ + N-(3-oxododecanoyl)-L-homoserine (EC 3.1.1.81; RXN-10049)
   enzyme: N-(3-oxododecanoyl)-L-homoserine lactone lactonohydrolase [Bacillus sp. 240B1], encoded by aiiA (Q9L8R8)
- a 1-phosphatidyl-1D-myo-inositol 4-phosphate + H2O => a 1,2-diacyl-sn-glycerol + D-myo-inositol (1,4)-bisphosphate + H+ (EC 3.1.4.11; RXN-13334)
   enzyme: 1-phosphatidylinositol-4-phosphate phosphodiesterase [Homo sapiens], encoded by PLCB1 (Q9NQ66); located in nuclear membrane, nuclear lumen, cytoplasm, nucleus
   enzyme: phosphatidylinositol 4-phosphate phospholipase C, gene not recorded; activated by Mg2+, Ca2+
- cyclic-AMP + H2O => H+ + AMP (EC 3.1.4.53; RXN0-5038)
   enzyme: cAMP phosphodiesterase [Escherichia coli], encoded by cpdA (b3032); cofactors: Fe2+; inhibited by phosphate; located in cytosol
- DNA containing a recognition site + 2 H2O + GTP => Cleaved DNA + GDP + phosphate (EC 3.1.25.-; RXN0-2941)
   enzyme: McrBC restriction endonuclease [Escherichia coli], encoded by mcrB (b4346) + mcrC (b4345); cofactors: Mg2+, GTP; inhibited by ATP
- a phosphate monoester + H2O => an alcohol + phosphate (EC 3.1.3.1; ALKAPHOSPHA-RXN)
   enzyme: alkaline phosphatase [Escherichia coli], encoded by phoA (b0383); cofactors: Mg2+, Zn2+; inhibited by tungstate (irreversible), molybdate (competitive), vanadate (competitive), chromate (competitive), thioglycolate (competitive), phosphate (competitive), arsenate (competitive), L-cysteine; located in periplasm (sensu Gram-negative Bacteria)
   enzyme: alkaline phosphatase [Saccharomyces cerevisiae], encoded by Pho8 (YDR481C); located in cytoplasm
- 5'-O-phosphonoadenylyl-(3'→5')-adenosine + H2O => 2 AMP + H+ (EC 3.1.4.60; RXN-19815)
   enzyme: pApA hydrolase [Staphylococcus aureus], encoded by pde2 (Q2FXM3); inhibited by ppGpp (competitive)
- phenyl acetate + H2O => phenol + acetate + H+ (EC 3.1.1.2; RXN-20743)
   enzyme: phenylacetate esterase [Sulfolobus solfataricus], encoded by are (B5BLW5)
- a plasmenylcholine + H2O => a 2-acyl-1-Z-alk-1-enyl-sn-glycerol + phosphocholine + H+ (EC 3.1.4.3; RXN-17750)
   enzyme: plasmenylcholine phosphohydrolase, gene not recorded (protein phosphatidylcholine-specific phospholipase C)
- cocaine + H2O => H+ + ecgonine methyl ester + benzoate (EC 3.1.1.84; RXN-11192)
   enzyme: cocaine esterase [Rhodococcus sp. MB1 Bresler 1999], encoded by cocE (Q9L9D7)
- [keratan]-galactose 6'-sulfate + H2O => [keratan]-galactose + sulfate + H+ (EC 3.1.6.4; RXN-11568)
   enzyme: keratan galactose-6-sulfatase [Homo sapiens], encoded by GALNS (P34059); inhibited by phosphate, chloride, heparin (competitive), heparan sulfate (competitive), chondroitin sulfate (competitive); located in lysosome lumen
- phytate + H2O => 1D-myo-inositol (1,2,3,4,6)-pentakisphosphate + phosphate (EC 3.1.3.62, 3.1.3.72; 3.1.3.72-RXN)
   enzyme: inositol hexakisphosphate 5-phosphatase [Homo sapiens], encoded by MINPP1 (UNQ900/PRO1917); located in endoplasmic reticulum
- guanosine 3'-monophosphate + H2O => guanosine + phosphate (EC 3.1.3.6; RXN-14124)
   enzyme: guanosine 3' nucleotidase [Escherichia coli], encoded by cpdB (b4213); located in periplasm (sensu Gram-negative Bacteria)
- a ribonucleoside 2',3'-cyclic phosphate + H2O => a ribonucleoside 2'-phosphate + H+ (EC 3.1.4.37; 3.1.4.37-RXN)
   enzyme: 2',3'-cyclic-nucleotide 3'-phosphodiesterase [Saccharomyces cerevisiae], encoded by CPD1 (YGR247W)
   enzyme: 2',3'-cyclic-nucleotide 3'-phosphodiesterase [Saccharomyces cerevisiae], encoded by CPD1 (C7GNI2); located in Golgi lumen
- a 9S rRNA + 2 H2O => a 5S rRNA + 2 rRNA fragment (EC 3.1.26.12; RXN0-6522)
   enzyme: ribonuclease [Escherichia coli], encoded by rne (b1084); cofactors: Mg2+; located in cytosol, inner membrane (sensu Gram-negative Bacteria)
- H2O + a cutin => a cutin monomer (EC 3.1.1.74; 3.1.1.74-RXN)
   enzyme: cutinase [Aspergillus nidulans], encoded by ANCUT2 (AN7541)
- triglucosyl-enterobactin + H2O => triglucosyl-(2,3-dihydroxybenzoylserine)3 + H+ (EC 3.1.1.107; RXN-20014)
   enzyme: triglucosyl-enterobactin esterase [Escherichia coli CFT073], encoded by iroE (c1251); located in periplasm (sensu Gram-negative Bacteria), inner membrane (sensu Gram-negative Bacteria)
- adenosine 2'-monophosphate + H2O => phosphate + adenosine (EC 3.1.3.-; RXN-14513)
   enzyme: 2'AMP phosphatase [Escherichia coli], encoded by phoA (b0383); located in periplasm (sensu Gram-negative Bacteria)
- D-myo-inositol (2,5) bisphosphate + H2O => 1D-myo-inositol 2-monophosphate + phosphate (EC 3.1.3.62; RXN-17493)
   enzyme: D-myo-inositol (2,5) bisphosphate phosphohydrolase [Escherichia coli], encoded by appA (b0980); located in periplasm (sensu Gram-negative Bacteria)
- phytate + H2O => D-myo-inositol 1,3,4,5,6-pentakisphosphate + phosphate (EC 3.1.3.62; RXN-10944)
   enzyme: inositol hexakisphosphate 2-phosphatase [Homo sapiens], encoded by MINPP1 (UNQ900/PRO1917); located in endoplasmic reticulum
- a double-stranded oligonucleotide + H2O => a nucleoside 5'-monophosphate (EC 3.1.13.3; 3.1.13.3-RXN)
   enzyme: oligoribonuclease [Escherichia coli], encoded by orn (b4162); cofactors: Mn2+; inhibited by adenosine 3',5'-bisphosphate; located in cytosol
- dCMP + H2O => 2'-deoxycytidine + phosphate (EC 3.1.3.89; RXN0-5292)
   enzyme: dCMP phosphohydrolase [Escherichia coli], encoded by yfbR (b2291); cofactors: Co2+; located in cytosol
   enzyme: dCMP phosphatase [Escherichia coli], encoded by phoA (b0383); located in periplasm (sensu Gram-negative Bacteria)
- a 1-phosphatidyl-1D-myo-inositol + H2O => a 1-acyl-sn-glycero-3-phospho-D-myo-inositol + a carboxylate + H+ (EC 3.1.1.52; PHOSPHATIDYLINOSITOL-DEACYLASE-RXN)
   enzyme: phosphatidylinositol sn-2 acylhydrolase [Homo sapiens], encoded by PLA2G1B (P04054); located in secretory granule, cytosol, extracellular space
- a nucleoside 5'-monophosphate + H2O => a nucleoside + phosphate (EC 3.1.3.2; RXN-14473)
   enzyme: nucleoside monophosphate phosphatase [Escherichia coli], encoded by aphA (b4055); located in periplasm (sensu Gram-negative Bacteria)
- a 1,2-diacyl-sn-glycerol + H2O => a monoglyceride + a fatty acid (EC 3.1.1.-; RXN-12434)
   enzyme: 1,2-diacylglycerol acylhydrolase [Arabidopsis thaliana], encoded by DSEL (At4g18550); located in cytosol
- [(4-D-Ala)-(2-GlcNAc)-Rib-ol-P]n-Gro-P-Gro-P-β-D-ManNAc-(1→4)-α-D-GlcNAc-P-peptidoglycan + H2O => [(2-GlcNAc)-Rib-ol-P]n-Gro-P-Gro-P-β-D-ManNAc-(1→4)-α-D-GlcNAc-PP-peptidoglycan + D-alanine + H+ (EC 3.1.1.103; RXN-18010)
   enzyme: teichoic acid D-alanine esterase [Staphylococcus aureus], encoded by fmtA (O50608)
- D-myo-inositol (1,3,4)-trisphosphate + H2O => D-myo-inositol (1,3)-bisphosphate + phosphate (EC 3.1.3.66; RXN-10959)
   enzyme: inositol-1,3,4-trisphosphate 4-phosphatase [Homo sapiens], encoded by INPP4B (O15327), INPP4A (Q96PE3)
- D-myo-inositol (1,3,4)-trisphosphate + H2O => D-myo-inositol (3,4)-bisphosphate + phosphate (EC 3.1.3.57; RXN-10939)
   enzyme: inositol 1,3,4-trisphosphate 1-phosphatase [Homo sapiens], encoded by INPP1 (P49441)
   enzyme: inositol-1,4-bisphosphate 1-phosphatase [Homo sapiens], encoded by INPP1 (Q6IBG4)
- DNAn + H2O => a 2'-deoxyribonucleoside 5'-monophosphate (EC 3.1.11.-; RXN0-4961)
   enzyme: DNA polymerase [Escherichia coli], encoded by polB (b0060); located in cytosol
   enzyme: 3' to 5' proofreading exonuclease [Escherichia coli], encoded by polA (b3863); cofactors: Mn2+; located in cytosol
   enzyme: 3' to 5' proofreading exonuclease [Escherichia coli], encoded by dnaQ (b0215); located in cytosol
- a 6-phosphogluco-3-phosphogluco-amylopectin + H2O => a 6-phosphogluco-3-phosphogluco-amylopectin + phosphate (EC 3.1.3.-; RXN-12218)
   enzyme: Phosphoglucan phosphatase DSP4, chloroplastic [Arabidopsis thaliana], encoded by SEX4 (At3g52180)
- D-mannose 6-phosphate + H2O => D-mannose + phosphate (EC 3.1.3.-; RXN-17724)
   enzyme: mannose 6-phosphate phosphatase [Escherichia coli], encoded by phoA (b0383); located in periplasm (sensu Gram-negative Bacteria)
- D-glyceraldehyde 3-phosphate + H2O => D-glyceraldehyde + phosphate (EC 3.1.3.-; RXN0-7250)
   enzyme: D-glyceraldehyde 3-phosphate phosphatase [Escherichia coli], encoded by phoA (b0383); located in periplasm (sensu Gram-negative Bacteria)
- a [heparan-sulfate]-2-O-sulfo-α-L-iduronate + H2O => a [heparan sulfate]-α-L-iduronate + sulfate + H+ (EC 3.1.6.13; 3.1.6.13-RXN)
   enzyme: iduronate 2-sulfatase, gene not recorded (protein iduronate 2-sulfatase 14 kDa chain + iduronate 2-sulfatase 42 kDa chain)
   enzyme: iduronate-2-sulfatase [Homo sapiens], encoded by IDS
- 4-nitrocatecholsulfate + H2O => 4-nitrocatechol + sulfate + H+ (EC 3.1.6.1; RXN-20165)
   enzyme: 4-nitrocatecholsulfatase [Pseudomonas aeruginosa], encoded by atsA (PA0183)
- all-trans-retinyl palmitate + H2O => 11-cis-retinol + palmitate + H+ (EC 3.1.1.64; RXN-14038)
   enzyme: all-trans-retinyl-palmitate hydrolase [Homo sapiens], encoded by RPE65 (Q16518)
- a RNA-DNA hybrid + H2O => DNA + a nucleoside 5'-monophosphate (EC 3.1.26.4; 3.1.26.4-RXN)
   enzyme: ribonuclease [Escherichia coli], encoded by rnhA (b0214); cofactors: Mg2+, Mn2+; inhibited by Mn2+, N-ethylmaleimide
   enzyme: ribonuclease H2 [Homo sapiens], encoded by RNASEH2C (Q8TDP1) + RNASEH2B (Q5TBB1) + RNASEH2A (O75792)
   enzyme: RNase [Escherichia coli], encoded by rnhB (b0183); cofactors: Mn2+
- uridine 2'-monophosphate + H2O => uridine + phosphate (EC 3.1.3.-; RXN-14510)
   enzyme: 2'UMP phosphatase [Escherichia coli], encoded by phoA (b0383); located in periplasm (sensu Gram-negative Bacteria)
- ATP + a double stranded DNA + H2O => 2 double stranded DNA with 5'-terminal phosphate + ADP + phosphate (EC 3.1.21.3; 3.1.21.3-RXN)
   enzyme: type I site-specific deoxyribonuclease [Escherichia coli], encoded by hsdM (b4349) + hsdR (b4350) + hsdS (b4348)
- a single stranded DNA + H2O => a ribonucleoside 5'-monophosphate + a single-stranded oligodeoxyribonucleotide (EC 3.1.11.6; 3.1.11.6-RXN)
   enzyme: exodeoxyribonuclease VII [Escherichia coli], encoded by xseA (b2509) + xseB (b0422)
   enzyme: ssDNA-specific exonuclease [Escherichia coli], encoded by recJ (b2892); cofactors: Mg2+
- monoglucosyl-enterobactin + H2O => monoglucosyl-(2,3-dihydroxybenzoylserine)3 + H+ (EC 3.1.1.107; RXN-20007)
   enzyme: monoglucosyl-enterobactin esterase [Escherichia coli CFT073], encoded by iroE (c1251); located in periplasm (sensu Gram-negative Bacteria), inner membrane (sensu Gram-negative Bacteria)
- an N-(acyl)ethanolamine plasmalogen + H2O => a 2-acyl-1-Z-alk-1-enyl-sn-glycerol 3-phosphoate + an N-acylethanolamine + H+ (EC 3.1.4.54; RXN-20550)
   enzyme: N-(acyl)ethanolamine plasmalogen -hydrolysing phospholipase D [Homo sapiens], encoded by NAPEPLD (Q6IQ20)
- 2-arachidonoylglycerol + H2O => glycerol + arachidonate + H+ (EC 3.1.1.23; RXN-18935)
   enzyme: 2-arachidonoylglycerol hydrolase [Homo sapiens], encoded by EPHX1 (P07099); located in endoplasmic reticulum membrane, endoplasmic reticulum
   enzyme: x [Homo sapiens], encoded by MGLL (Q99685); located in membrane, cytosol, cytoplasm, nuclear lumen
- adenosine 3',5'-bisphosphate + H2O => phosphate + AMP (EC 3.1.3.7; 325-BISPHOSPHATE-NUCLEOTIDASE-RXN)
   enzyme: 3'(2'),5'-bisphosphate nucleotidase [Escherichia coli], encoded by cysQ (b4214); cofactors: Mg2+; inhibited by Ca2+, Li+; located in inner membrane (sensu Gram-negative Bacteria)
- a [phosphatase 2A protein] C-terminal L-leucine methyl ester + H2O => a [phosphatase 2A protein] C-terminal L-leucine + methanol + H+ (EC 3.1.1.89; RXN-12322)
   enzyme: protein phosphatase methylesterase [Homo sapiens], encoded by PPME1 (PP2593); inhibited by okadate
- decanoyl-CoA + H2O => H+ + decanoate + coenzyme A (EC 3.1.2.2; RXN-9628)
   enzyme: decanoyl-CoA hydrolase [Homo sapiens], encoded by ACOT4 (Q8N9L9); located in peroxisome
   enzyme: Cytosolic acyl coenzyme A thioester hydrolase [Homo sapiens], encoded by ACOT7 (O00154); located in cytosol, mitochondrion, cytoplasm, nuclear lumen
   enzyme: decanoyl-CoA hydrolase [Homo sapiens], encoded by ACOT1 (Q86TX2); located in cytosol, cytoplasm
   enzyme: decanoyl-CoA hydrolase [Homo sapiens], encoded by ACOT2 (P49753); located in mitochondrion, mitochondrial lumen, peroxisome
- all-trans-retinyl palmitate + H2O => a retinol + palmitate + H+ (EC 3.1.1.1; RETINYL-PALMITATE-ESTERASE-RXN)
   enzyme: all-trans-retinyl palmitate hydrolase [Homo sapiens], encoded by CES1 (P23141); located in extracellular space, endoplasmic reticulum
- trans-permethrin + H2O => H+ + (3-phenoxyphenyl)methanol + (1S,3R)-3-(2,2-dichloroethenyl)-2,2-dimethylcyclopropanecarboxlate (EC 3.1.1.88; RXN-12167)
   enzyme: trans-permethrin hydrolase [Klebsiella sp. ZD112], encoded by estP (Q52NW7); inhibited by p-chloromercuribenzoate, Ag+, Hg2+
- dAMP + H2O => 2'-deoxyadenosine + phosphate (EC 3.1.3.89; RXN-14161)
   enzyme: dAMP phosphohydrolase [Escherichia coli], encoded by yfbR (b2291); cofactors: Co2+; located in cytosol
   enzyme: dAMP phosphatase [Escherichia coli], encoded by phoA (b0383); located in periplasm (sensu Gram-negative Bacteria)
- ethoprophos + H2O => dipropylsulfanylphosphinate + ethanol + H+ (EC 3.1.8.1; RXN-20734)
   enzyme: ethoprophos hydrolase [Lactobacillus brevis], encoded by opdB (C0K3M4)
- an alpha-deoxyadenosine in DNA + H2O => a 5'-alpha-deoxyadenosine-5-phosphate-[DNA] + a [DNA]-3'-hydroxyl (EC 3.1.21.-; RXN-21308)
   enzyme: Endonuclease 4 [Escherichia coli], encoded by nfo (b2159); located in cytosol
- a 4-isopropenyl-7-methyloxepan-2-one + H2O => a 6-hydroxy-3-isopropenylheptanoate + H+ (EC 3.1.1.83; RXN-9393)
   enzyme: 4-isopropenyl-7-methyloxepan-2-one hydrolase [Rhodococcus erythropolis], encoded by mlhB (Q9EX73)
- tributyrin + H2O => H+ + 1,2-dibutyrin + butanoate (EC 3.1.1.3; RXN-12086)
   enzyme: TriacylGlycerol Lipase [Saccharomyces cerevisiae], encoded by TGL4 (YKR089C), TGL5 (YOR081C)
   enzyme: tributyrin caboxylester hydrolase [Carica papaya], encoded by EST (P86276)
- 2-hydroxycyclohepta-1,4,6-triene-1-carboxyl-CoA + H2O => 2-hydroxycyclohepta-1,4,6-triene-1-carboxylate + coenzyme A + H+ (EC 3.1.2.-; RXN0-7103)
   enzyme: 2-hydroxycyclohepta-1,4,6-triene-1-carboxyl-CoA thioesterase [Escherichia coli], encoded by paaY (b1400); located in cytosol
- a sugar phosphate + H2O => a sugar + phosphate (EC 3.1.3.23; SUGAR-PHOSPHATASE-RXN)
   enzyme: sugar phosphatase [Escherichia coli], encoded by ybiV (b0822), yidA (b3697), hxpA (b2293); cofactors: Mg2+; located in cytosol
   enzyme: phosphosugar phosphatase [Escherichia coli], encoded by yigL (b3826); cofactors: Mg2+; located in cytosol
   enzyme: phosphosugar phosphatase [Escherichia coli], encoded by phoA (b0383); located in periplasm (sensu Gram-negative Bacteria)
- 2'-deoxyuridine 3'-monophosphate + H2O => 2'-deoxyuridine + phosphate (EC 3.1.3.34; RXN-14523)
   enzyme: 2'-deoxyuridine 3'-monophosphate phosphatase [Escherichia coli], encoded by aphA (b4055); located in periplasm (sensu Gram-negative Bacteria)
- RNase E degradation substrate mRNA + H2O => 2 mRNA fragment (EC 3.1.26.12; 3.1.26.12-RXN)
   enzyme: ribonuclease [Escherichia coli], encoded by rne (b1084); cofactors: Mg2+; located in cytosol, inner membrane (sensu Gram-negative Bacteria)
- choloyl-CoA + H2O => H+ + cholate + coenzyme A (EC 3.1.2.27; 3.1.2.27-RXN)
   enzyme: Acyl-coenzyme A thioesterase 8 [Homo sapiens], encoded by ACOT8 (O14734); located in peroxisomal lumen, peroxisome, mitochondrion, cytoplasm
- a [DNA]-3'-hydroxyl + H2O => a [DNA]-3'-hydroxyl + a 2'-deoxyribonucleoside 5'-monophosphate (EC 3.1.11.2; 3.1.11.2-RXN)
   enzyme: 3' → 5' exonuclease [Escherichia coli], encoded by xthA (b1749); located in cytosol
- a ribonucleoside 3'-phosphate + H2O => a ribonucleoside + phosphate (EC 3.1.3.6; 3-NUCLEOTID-RXN)
   enzyme: 3'-nucleotidase [Escherichia coli], encoded by umpG (b2744); cofactors: Mn2+, Mg2+, Ni2+, Co2+; located in cytosol
   enzyme: 3'-nucleotidase [Escherichia coli], encoded by cpdB (b4213); activated by Co2+; inhibited by Zn2+, Cu2+, potassium cyanide, EDTA; located in periplasm (sensu Gram-negative Bacteria)
   enzyme: nucleoside 3'-monophosphate phosphatase [Escherichia coli], encoded by aphA (b4055); located in periplasm (sensu Gram-negative Bacteria)
- 1D-myo-inositol 5-monophosphate + H2O => myo-inositol + phosphate (EC 3.1.3.25; RXN-10953)
   enzyme: myo-inositol-5-phosphate monophosphatase [Homo sapiens], encoded by IMPA1 (P29218); activated by Mg2+
   enzyme: myo-inositol-5-phosphate monophosphatase [Homo sapiens], encoded by IMPA2 (O14732)
   enzyme: inositol-5-phosphate monophosphatase [Homo sapiens], encoded by IMPAD1 (Q9NX62)
- FMN + H2O => riboflavin + phosphate (EC 3.1.3.102; RXN0-5187)
   enzyme: FMN phosphatase [Escherichia coli], encoded by ybjI (b0844), yigB (b3812); cofactors: Mg2+; located in cytosol
   enzyme: FMN phosphatase [Escherichia coli], encoded by phoA (b0383); located in periplasm (sensu Gram-negative Bacteria)
- a [DNA]-nucleotide-3'-phosphoglycolate + H2O => a [DNA]-3'-hydroxyl + 2-phosphoglycolate + H+ (EC 3.1.4.-; RXN-20429)
   enzyme: 3'-phosphodiesterase [Escherichia coli], encoded by xthA (b1749); located in cytosol
- a 1-acyl-2-lyso-phosphatidylethanolamine + H2O => a carboxylate + sn-glycero-3-phosphoethanolamine + H+ (EC 3.1.1.5; RXN-19312)
   enzyme: 1-acyl-lysophospholipase [Escherichia coli], encoded by pldA (b3821); located in outer membrane (sensu Gram-negative Bacteria)
   enzyme: 1-acyl lysophospholipase [Escherichia coli], encoded by pldB (b3825); located in inner membrane (sensu Gram-negative Bacteria)
- ecdysone 22-phosphate + H2O => ecdysone + phosphate (EC 3.1.3.-; RXN-14766)
   enzyme: ecdysone-phosphate phosphatase [Bombyx mori], encoded by LOC692444 (Q7YTB0); inhibited by 4-nitrophenyl phosphate (competitive); located in cytosol
- aclacinomycin T + H2O => 15-demethoxyaclacinomycin T + methanol + H+ (EC 3.1.1.95; RXN-14703)
   enzyme: aclacinomycin T methylesterase [Streptomyces purpurascens], encoded by rdmC (Q54528)
- phytate + H2O => a D myo-inositol penta kis phosphate + phosphate (EC 3.1.3.62; RXN-7920)
   enzyme: inositol polyphosphate phosphatase [Homo sapiens], encoded by MINPP1 (UNQ900/PRO1917); located in endoplasmic reticulum
- 1-myristoyl-sn-glycerol 3-phosphate + H2O => 1-myristoyl-sn-glycerol + phosphate (EC 3.1.3.106; RXN-19709)
   enzyme: 1-myristoyl-sn-glycerol 3-phosphate phosphatase [Arabidopsis thaliana], encoded by NPC3 (At3g03520)
- D-glucose 6-phosphate + H2O => D-glucose + phosphate (EC 3.1.3.-; RXN0-7362)
   enzyme: glucose-6-phosphate phosphatase [Escherichia coli], encoded by phoA (b0383); located in periplasm (sensu Gram-negative Bacteria)
- diazinon + H2O => 2-isopropyl-6-methylpyrimidin-4-ol + diethylthiophosphate + H+ (EC 3.1.8.1; RXN-20731)
   enzyme: diazinon hydrolase [Lactobacillus brevis], encoded by opdB (C0K3M4)
- a [DNA]-nucleotide-3'-phosphoglycolaldehyde + H2O => a [DNA]-3'-hydroxyl + glycolaldehyde phosphate + H+ (EC 3.1.4.-; RXN-21304)
   enzyme: Endonuclease 4 [Escherichia coli], encoded by nfo (b2159); located in cytosol
- RNase R degradation substrate RNA + H2O => a nucleoside 5'-monophosphate + a diribonucleotide (EC 3.1.13.-; RXN0-7023)
   enzyme: RNase R [Escherichia coli], encoded by rnr (b4179); cofactors: Mg2+; activated by K+
- a D-aminoacyl-[tRNA] + H2O => a D-amino acid + an uncharged tRNA + H+ (EC 3.1.1.96; RXN-15041)
   enzyme: D-aminoacyl-tRNA deacylase [Escherichia coli], encoded by dtd (b3887)
- a medium-chain fatty acyl-CoA + H2O => a medium chain fatty acid + coenzyme A + H+ (EC 3.1.2.19; 3.1.2.19-RXN)
   enzyme: acyl-CoA hydrolase (medium chain), gene not recorded (protein lll); activated by ADP, Ca2+, Mg2+, chloride; inhibited by NADH
- N-(2,3-dihydroxybenzoyl)-L-serine trimer + H2O => N-(2,3-dihydroxybenzoyl)-L-serine dimer + N-(2,3-dihydroxybenzoyl)-L-serine + H+ (EC 3.1.1.-; RXN-14478)
   enzyme: Iron(III) enterobactin esterase [Escherichia coli], encoded by fes (b0585); located in cytosol
- 1-18:1-2-16:0-monogalactosyldiacylglycerol + H2O => sn-1-lyso-2-16:0-monogalactosyldiacylglycerol + oleate + H+ (EC 3.1.1.26; RXN-14912)
   enzyme: 1-18:1-2-16:0-monogalactosyldiacylglycerol lipase [Chlamydomonas reinhardtii], encoded by PGD1 (A8IWH9)
- 3-methylbutyl acetate + H2O => 3-methylbutanol + acetate + H+ (EC 3.1.1.112; RXN-19385)
   enzyme: isoamyl acetate esterase [Saccharomyces cerevisiae], encoded by IAH1 (YOR126C)
- aclacinomycin A + H2O => 15-demethoxy-aclacinomycin A + methanol + H+ (EC 3.1.1.95; RXN-14863)
   enzyme: aclacinomycin A methylesterase [Streptomyces purpurascens], encoded by rdmC (Q54528)
- a DNA containing an apurinic/apyrimidinic site + H2O => a 5'-deoxyribose-5-phosphate-[DNA] + a [DNA]-3'-hydroxyl + H+ (EC 3.1.21.-; RXN-20410)
   enzyme: apurinic/apyrimidinic endonuclease [Escherichia coli], encoded by xthA (b1749); located in cytosol
   enzyme: Endonuclease 4 [Escherichia coli], encoded by nfo (b2159); located in cytosol
- fluoroacetyl-CoA + H2O => H+ + fluoroacetate + coenzyme A (EC 3.1.2.29; RXN-11749)
   enzyme: fluoroacetyl coenzyme A thioesterase [Streptomyces cattleya], encoded by flK (Q1EMV2)
- glycerol 1-phosphate + H2O => glycerol + phosphate (EC 3.1.3.21; GLYCEROL-1-PHOSPHATASE-RXN)
   enzyme: glycerol-1-phosphate phosphatase [Saccharomyces cerevisiae], encoded by GPP2 (YER062C), GPP1 (YIL053W)
   enzyme: glycerol-3-phosphatase [Escherichia coli], encoded by hxpA (b2293); located in cytosol
- DNA containing a recognition site + H2O => DNA cleaved at recognition site (EC 3.1.21.-; RXN0-2942)
   enzyme: e14 prophage; 5-methylcytosine-specific restriction enzyme McrA [Escherichia coli], encoded by mcrA (b1159); located in cytosol
- O-phosphoethanolamine + H2O => ethanolamine + phosphate (EC 3.1.3.75; RXN-7948)
   enzyme: ethanolamine phosphate phosphatase [Homo sapiens], encoded by PHOSPHO1 (Q8TCT1); cofactors: Mg2+
   enzyme: phosphoryl-ethanolamine phosphatase [Escherichia coli], encoded by phoA (b0383); located in periplasm (sensu Gram-negative Bacteria)
- 3-oxomyristoyl-CoA + H2O => 3-oxo-myristate + coenzyme A + H+ (EC 3.1.2.-; RXN-11668)
   enzyme: 3-oxo-myristoyl-CoA hydrolase, gene not recorded (protein 3-oxoacyl-CoA hydrolase)
   enzyme: enzyme [Solanum lycopersicum], encoded by MKS2
